carbazeran
Homo sapiens, Comparative Toxicogenomics Database, MeSH C031720

Interactions in context:
- AOX1 protein affects the metabolism of carbazeran (PMID 20444863)
